GRAP2 (GRB2-related adaptor protein 2)
Signalling relations curated in SPIKE. Organism: Homo sapiens.

Interacts with: CCNDBP1 (IP) [PMID 16189514]; RACK1 (IP) [PMID 16189514]; YWHAE (IP) [PMID 16189514]; LAX1 [PMID 12359715]; GAB1 [PMID 10913131]; HNRNPK (IP) [PMID 16189514, 16713569]; LAT (IP) [PMID 10811803, 16189514]; CD28 (Y2H) [PMID 10820259]; KRTAP4-12 (IP) [PMID 16189514, 16713569]; GAB2 [PMID 12640133]; RBPMS (IP) [PMID 16189514, 16713569]; SHC1 (IP) [PMID 16189514]; GFAP (IP) [PMID 16189514]; ERBB2 [PMID 16273093]; BEND5 (Y2H) [PMID 16189514, 17145710]; ZBTB7B (IP) [PMID 16189514]; STAMBP (IP) [PMID 16189514]; LCP2 (IP) [PMID 16189514]